Pathway figure: The ubiquitination pathway
Paper: Roles of Ubiquitination and SUMOylation on Prostate Cancer: Mechanisms and Clinical Implications. Zhenbang Chen, et al. Int J Mol Sci. 2015 Mar;16(3):4560-4580. PMC4394435, F1
Candidate Homo sapiens genes, from OCR of the figure and alias matching: UBA1, UBA6, UBE2B, UBE2D2, NEDD4, TRAF6, SKP2, RNF6
Candidate Mus musculus genes, from OCR of the figure and alias matching: Uba1, Uba6, Ube2b, Nedd4, Traf6, Skp2, Rnf6

Caption: The ubiquitination pathway. Ubiquitin (Ub) protein moiety is activated by Ub-activating enzyme E1 (such as UBA1, UBA6) through the cysteine (Cys) residue of E1. Ub at E1 is transferred to the Cys residue of Ub-conjugating enzyme E2 (such as UBE2B, UBE2D2). Ub conjugated with E2 is catalytically transferred to the lysine (Lys) residue of a substrate protein by an E3 Ub ligase (such as RNF6, TRAF6, SKP2, NEDD4). Ubiquitinated proteins with the poly- (or mono-) ubiquitination linkage are subjected to proteasome-dependent degradation, trafficking between subcellular compartments, or the regulation of transcriptional activities.
